MNXR171141: 17-dehydrostemmadenine reductase

Reaction: 2 H(+) (MNXM1) + NADPH (MNXM738702) + 17-dehydrostemmadenine (MNXM746788) = 15alpha-stemmadenine (MNXM4829) + NADP(+) (MNXM5)
Mass and charge balanced.
Compounds:
- H(+) (MNXM1; mnx:PROTON), H, charge 1, SMILES [H+]
- NADPH (MNXM738702; chebi:57783), C21H26N7O17P3, charge -4, SMILES NC(=O)C1=CN([C@@H]2O[C@H](COP(=O)([O-])OP(=O)([O-])OC[C@H]3O[C@@H](N4C=NC5=C4N=CN=C5N)[C@H](OP(=O)([O-])[O-])[C@@H]3O)[C@@H](O)[C@H]2O)C=CC1
- 17-dehydrostemmadenine (MNXM746788; chebi:142667), C21H24N2O3, charge 0, SMILES C/C=C1/CN2CCC3=C(NC4=C3C=CC=C4)[C@@](C=O)(C(=O)OC)[C@H]1CC2
- 15alpha-stemmadenine (MNXM4829; chebi:142674), C21H27N2O3, charge 1, SMILES C/C=C1/C[NH+]2CCC3=C(NC4=C3C=CC=C4)[C@@](CO)(C(=O)OC)[C@H]1CC2
- NADP(+) (MNXM5; chebi:58349), C21H25N7O17P3, charge -3, SMILES NC(=O)C1=CC=C[N+]([C@@H]2O[C@H](COP(=O)([O-])OP(=O)([O-])OC[C@H]3O[C@@H](N4C=NC5=C4N=CN=C5N)[C@H](OP(=O)([O-])[O-])[C@@H]3O)[C@@H](O)[C@H]2O)=C1
EC numbers: 1.1.1.439 (17-dehydrostemmadenine reductase)

The same reaction in each source database:
- MetaCyc RXN-19983: stemmadenine + NADP+ <= intermediate II + NADPH + H+
- Rhea 58564: 15alpha-stemmadenine + NADP(+) = 17-dehydrostemmadenine + NADPH + 2 H(+)
